Pathway figure: Targeting PKCι-PAK1 in EGFR-mutation positive non-small cell lung cancer
Paper: Targeting PKCι-PAK1 in EGFR-mutation positive non-small cell lung cancer. Masaoki Ito, et al. Transl Lung Cancer Res. 2019 Oct;8(5):667-673. PMC6835115, F3
Possible Homo sapiens genes, matched automatically to the figure's text: AXL, EGFR, CDCP1, JAK2, SRC, RAC1, PAK1, STAT3, ECT2, YAP1

Caption: Our model. PAK1 activates the PI3K/AKT signaling pathway and PKCι activates PAK1 through Ect2 and RAC1. Auranofin with IPA-3 (liposomal formulation), or other PAK inhibitors, could become a therapeutic solution for EGFR-mutation positive NSCLC patients resistant to EGFR TKIs.
